Organism: Pseudomonas aeruginosa PAO1
Location: Cytoplasmic Membrane
General function: amino acid transport

Protein: probable chemotaxis protein (chpE, PA0417)